Enzyme: flavin reductase (NADPH)
EC 1.5.1.30
Class: Oxidoreductases > Acting on the CH-NH group of donors > With NAD+ or NADP+ as acceptor
Systematic name: reduced-riboflavin:NADP+ oxidoreductase
Also called: NADPH:flavin oxidoreductase; riboflavin mononucleotide (reduced nicotinamide adenine dinucleotide phosphate) reductase; flavin mononucleotide reductase; flavine mononucleotide reductase; FMN reductase (NADPH); NADPH-dependent FMN reductase; NADPH-flavin reductase; NADPH-FMN reductase; NADPH-specific FMN reductase; riboflavin mononucleotide reductase; riboflavine mononucleotide reductase; NADPH2 dehydrogenase (flavin); NADPH2:riboflavin oxidoreductase

Reaction
- reduced riboflavin + NADP+ = riboflavin + NADPH + H+

Reactions in KEGG
- FAD + NADPH + H+ <=> FADH2 + NADP+ (R09520)
- Reduced riboflavin + NADP+ <=> Riboflavin + NADPH + H+ (R05707)

Substrates
- reduced riboflavin; NADP+

Products
- riboflavin; NADPH; H+

Pathways
- Riboflavin metabolism (map00740)
- Metabolic pathways (map01100)

Comment
- The enzyme reduces riboflavin, and, less efficiently, FMN and FAD. NADH is oxidized less efficiently than NADPH.

Orthologs
- biliverdin reductase / flavin reductase (BLVRB, K05901): human BLVRB

History
- EC 1.5.1.30 created 1982 as EC 1.6.8.2, transferred 2002 to EC 1.5.1.30, modified 2011

References
- Yubisui T et al. Characterization of a second form of NADPH-flavin reductase purified from human erythrocytes. Biochem Int 15:1-8 (1987) PMID:3453680
- Cunningham O et al. Initial-rate kinetics of the flavin reductase reaction catalysed by human biliverdin-IXbeta reductase (BVR-B). Biochem J 345 Pt 2:393-9 (2000) PMID:10620517
